Arginine and Proline Metabolism in Homo sapiens
Subsystem of Recon 2, a genome-scale metabolic model of Homo sapiens, version 2.04. It holds 41 reactions and 35 genes.

1. adenosylmethionine decarboxylase (ADMDC), EC 4.1.1.50
   proton + S-Adenosyl-L-methionine → carbon dioxide + S-Adenosylmethioninamine  (cytosol)
   Genes: AMD1
   Evidence: PMID 2460457

2. arginine decarboxylase (m) (ARGDCm), EC 4.1.1.19
   proton + L-argininium(1+) → carbon dioxide + agmatinium(2+)  (mitochondrion)
   Genes: AZIN2
   Evidence: PMID 14752610

3. agmatinase (m) (AGMTm), EC 3.5.3.11
   Water + agmatinium(2+) → Putrescine + Urea  (mitochondrion)
   Genes: AGMAT
   Evidence: PMID 11804860, 11914032, 15028567, 15465778

4. D-arginine oxidase, perixosomal (DARGOp), EC 1.4.3.3
   O2 + Water + D-argininium(1+) → Hydrogen peroxide + Ammonium + 5-guanidino-2-oxopentanoic acid  (peroxisome)
   Genes: DAO
   Evidence: PMID 8103425, 9153402

5. D-ornithine oxidase, perixosomal (DORNOp), EC 1.4.3.3
   O2 + Water + D-ornithinium(1+) → Hydrogen peroxide + Ammonium + 5-amino-2-oxopentanoic acid  (peroxisome)
   Genes: DAO
   Evidence: PMID 8103425, 9153402

6. D-proline oxidase, perixosomal (DPROOp), EC 1.4.3.3
   O2 + D-proline → proton + Hydrogen peroxide + 1-pyrroline-2-carboxylate  (peroxisome)
   Genes: DAO
   Evidence: PMID 16141519
   Note: MM. rat brain activity, presumed to be in mammalians

7. L-glutamate 5-semialdehyde dehydratase, reversible, mitochondrial (G5SADrm)
   L-Glutamate 5-semialdehyde ⇌ proton + Water + 1-Pyrroline-5-carboxylate  (mitochondrion)
   Note: spontaneous reaction NCD

8. pyrroline-5-carboxylate reductase (m) (P5CRm), EC 1.5.1.2
   2 proton + Nicotinamide adenine dinucleotide phosphate - reduced + 1-Pyrroline-5-carboxylate → Nicotinamide adenine dinucleotide phosphate + L-proline  (mitochondrion)
   Genes: (PYCR1) or (PYCR1)

9. proline oxidase (NAD), mitochondrial (PRO1xm), EC 1.5.1.2, 1.5.99.8
   Nicotinamide adenine dinucleotide + L-proline → 2 proton + Nicotinamide adenine dinucleotide - reduced + 1-Pyrroline-5-carboxylate  (mitochondrion)
   Genes: PRODH
   Evidence: PMID 10192398

10. pyrroline-5-carboxylate reductase (m) (P5CRxm), EC 1.5.1.2
   2 proton + Nicotinamide adenine dinucleotide - reduced + 1-Pyrroline-5-carboxylate → Nicotinamide adenine dinucleotide + L-proline  (mitochondrion)
   Genes: (PYCR1) or (PYCR1)
   Note: PRO1x is irreversible in the other direction

11. Proline dehydrogenase (m) (PROD2m), EC 1.5.99.8
   Flavin adenine dinucleotide oxidized + L-proline → proton + Flavin adenine dinucleotide reduced + 1-Pyrroline-5-carboxylate  (mitochondrion)
   Genes: PRODH
   Evidence: PMID 10192398

12. 5'-methylthioadenosine phosphorylase (MTAP), EC 2.4.2.28
   hydrogenphosphate + 5-Methylthioadenosine → Adenine + 5-Methylthio-5-deoxy-D-ribose 1-phosphate  (cytosol)
   Genes: MTAP
   Evidence: PMID 16000004, 2543672, 3091600

13. 5-methylthioribose-1-phosphate isomerase (MTRI), EC 5.3.1.23
   5-Methylthio-5-deoxy-D-ribose 1-phosphate ⇌ 5-Methylthio-5-deoxy-D-ribulose 1-phosphate  (cytosol)
   Evidence: PMID 2543672

14. 5-Methylthio-5-deoxy-D-ribulose 1-phosphate dehydratase (MDRPD), EC 4.2.1.109
   5-Methylthio-5-deoxy-D-ribulose 1-phosphate → Water + 2,3-diketo-5-methylthio-1-phosphopentane  (cytosol)
   Evidence: PMID 2543672
   Note: JLR- Based on reaction given for B. subtilis (Sekowska A and A. Danchin paper(2002) )

15. 2,3-diketo-5-methylthio-1-phosphopentane degradation reaction (DKMPPD)
   Water + O2 + 2,3-diketo-5-methylthio-1-phosphopentane → 2 proton + hydrogenphosphate + Formate + 2-keto-4-methylthiobutyrate  (cytosol)
   Evidence: PMID 2543672
   Note: JLR- based on B. subtilis and K. pneumoniae reactions (not sure about the h2o and h)

16. 2-keto-4-methylthiobutyrate transamination (UNK2)
   2 proton + L-glutamine + 2-keto-4-methylthiobutyrate → L-glutamate(1-) + L-methionine  (cytosol)

17. 2-keto-4-methylthiobutyrate transamination (UNK3), EC 2.6.1.5, 2.6.1.57
   L-glutamate(1-) + 2-keto-4-methylthiobutyrate → 2-Oxoglutarate + L-methionine  (cytosol)
   Evidence: PMID 2543672

18. L-erythro-4-Hydroxyglutamate:2-oxoglutarate aminotransferase (EHGLAT), EC 2.6.1.1
   2-Oxoglutarate + erythro-4-hydroxy-L-glutamate(1-) → L-glutamate(1-) + 4-hydroxy-2-oxoglutarate(2-)  (cytosol)
   Genes: GOT1
   Evidence: PMID 13948827
   Note: NCD. measured in rat liver and activity is presumed to be in mammalians; substrate erythro-4-hydroxyglutamate is found in humans

19. N4-Acetylaminobutanal:NAD+ oxidoreductase (m) (NABTNOm), EC 1.5.1.12
   Water + Nicotinamide adenine dinucleotide + 4-acetamidobutanal → 2 proton + Nicotinamide adenine dinucleotide - reduced + 4-acetamidobutanoate  (mitochondrion)
   Genes: (ALDH2) or (ALDH4A1) or (ALDH1B1)

20. Nitric Oxide Synthase (intermediate forming) (NOS1), EC 1.14.13.39
   O2 + proton + Nicotinamide adenine dinucleotide phosphate - reduced + L-argininium(1+) → Water + Nicotinamide adenine dinucleotide phosphate + N-(omega)-Hydroxyarginine  (cytosol)
   Genes: (NOS3) or (NOS2P2) or (NOS1) or (NOS2) or (NOS2) or (NOS2P1)
   Evidence: PMID 7545544, 7558036

21. Nitric Oxide Synthase (NO forming) (NOS2), EC 1.14.13.39
   O2 + Nicotinamide adenine dinucleotide phosphate - reduced + N-(omega)-Hydroxyarginine → Water + proton + Nicotinamide adenine dinucleotide phosphate + L-citrulline + Nitric oxide  (cytosol)
   Genes: (NOS3) or (NOS2P2) or (NOS1) or (NOS2) or (NOS2) or (NOS2P1)
   Evidence: PMID 7545544, 7558036

22. L-Arginine,NADPH:oxygen oxidoreductase (nitric-oxide-forming) Arginine and proline metabolism EC:1.14.13.39 (r0145)
   2 O2 + 2 Nicotinamide adenine dinucleotide phosphate - reduced + L-argininium(1+) ⇌ 2 Water + 2 Nicotinamide adenine dinucleotide phosphate + L-citrulline + Nitric oxide  (cytosol)
   Genes: NOS2 or NOS1 or NOS3
   Evidence: PMID 11125020, 7515853

23. N-(omega)-Hydroxyarginine,NADPH:oxygen oxidoreductase (nitric-oxide-forming) Arginine and proline metabolism EC:1.14.13.39 (r0024)
   O2 + 2 N-(omega)-Hydroxyarginine → 2 L-citrulline + 2 Nitric oxide  (cytosol)
   Genes: NOS2 or NOS1 or NOS3
   Evidence: PMID 11125020, 7515853 Closed in the default model.

24. L-Proline,2-oxoglutarate:oxygen oxidoreductase (4-hydroxylating) (ER) (PROAKGOX1r), EC 1.14.11.2
   O2 + 2-Oxoglutarate + L-proline → carbon dioxide + trans-4-hydroxy-L-proline + Succinate  (endoplasmic reticulum)
   Genes: (P4HA1) and (P4HB) or (P4HA2) and (P4HB)
   Evidence: PMID 12714038, 2543975, 3034602

25. Putrescine acetyltransferase (PTRCAT1), EC 2.3.1.57
   Acetyl-CoA + Putrescine → proton + Coenzyme A + N-acetylputrescinium  (cytosol)
   Genes: (SAT1) or (SAT2)
   Evidence: PMID 12803540

26. N-acetylputrescine: oxygen oxireductase (deaminating) (APRTO2), EC 1.4.3.4
   Water + O2 + N-acetylputrescinium → Hydrogen peroxide + Ammonium + 4-acetamidobutanal  (cytosol)
   Genes: (MAOA) or (MAOB)
   Evidence: PMID 4156831

27. N4-Acetylaminobutanal:NAD+ oxidoreductase (NABTNO), EC 1.2.1.36
   Water + Nicotinamide adenine dinucleotide + 4-acetamidobutanal → 2 proton + Nicotinamide adenine dinucleotide - reduced + 4-acetamidobutanoate  (cytosol)
   Genes: (ALDH1A2) or (ALDH7A1) or (ALDH1A1) or (ALDH3A2) or (ALDH1A2) or (ALDH9A1) or (ALDH1A2)

28. Putrescine:oxygen oxidoreductase (deaminating) (PTRCOX1), EC 1.4.3.6
   Water + O2 + Putrescine → Hydrogen peroxide + Ammonium + 4-Aminobutanal  (cytosol)
   Genes: (AOC1) or (AOC2) or (AOC3) or (AOC2)
   Evidence: PMID 9119395

29. trans-4-Hydroxy-L-proline:NAD+ 5-oxidoreductase Arginine and proline metabolism EC:1.5.1.2 (r0615)
   Nicotinamide adenine dinucleotide + trans-4-hydroxy-L-proline ⇌ 2 proton + Nicotinamide adenine dinucleotide - reduced + L-1-Pyrroline-3-hydroxy-5-carboxylate  (cytosol)
   Genes: PYCR2 or PYCR1
   Evidence: PMID 12514185, 3768405, 6250440, 675382

30. trans-4-Hydroxy-L-proline:NADP+ 5-oxidoreductase Arginine and proline metabolism EC:1.5.1.2 (r0617)
   Nicotinamide adenine dinucleotide phosphate + trans-4-hydroxy-L-proline ⇌ 2 proton + Nicotinamide adenine dinucleotide phosphate - reduced + L-1-Pyrroline-3-hydroxy-5-carboxylate  (cytosol)
   Genes: PYCR2 or PYCR1
   Evidence: PMID 12514185, 3768405, 6250440, 675382

31. trans-4-Hydroxy-L-proline:NAD+ 5-oxidoreductase Arginine and proline metabolism EC:1.5.1.2 (r0616)
   Nicotinamide adenine dinucleotide + trans-4-hydroxy-L-proline ⇌ 2 proton + Nicotinamide adenine dinucleotide - reduced + L-1-Pyrroline-3-hydroxy-5-carboxylate  (mitochondrion)
   Genes: PYCR2 or PYCR1
   Evidence: PMID 12514185, 3768405, 6250440, 675382

32. L-1-pyrroline-3-hydroxy-5-carboxylate dehydrogenase (PHCDm), EC 1.5.1.12
   2 Water + Nicotinamide adenine dinucleotide + L-1-Pyrroline-3-hydroxy-5-carboxylate → proton + Nicotinamide adenine dinucleotide - reduced + erythro-4-hydroxy-L-glutamate(1-)  (mitochondrion)
   Genes: (ALDH4A1) or (ALDH4A1)
   Evidence: PMID 12660328, 15849464, 500817

33. L-erythro-4-Hydroxyglutamate:2-oxoglutarate aminotransferase 2, mitochondrial (EHGLAT2m), EC 2.6.1.21
   erythro-4-hydroxy-L-glutamate(1-) + Oxaloacetate → L-aspartate(1-) + 4-hydroxy-2-oxoglutarate(2-)  (mitochondrion)
   Genes: GOT2
   Evidence: PMID 12660328, 15849464
   Note: NCD SAB oaa -> asp-L

34. 2-dehydro-3-deoxy-phosphogluconate aldolase, mitochondrial (DDPGAm), EC 4.1.2.14
   4-hydroxy-2-oxoglutarate(2-) ⇌ pyruvate + glyoxylate  (mitochondrion)
   Evidence: PMID 12660328, 14193832, 15849464, 9783918
   Note: IT rxn is done by 4.1.2.14 and 4.1.3.16 mitochondrial isozyme - NCD

35. L-erythro-4-Hydroxyglutamate:2-oxoglutarate aminotransferase, mitochondrial (EHGLATm), EC 2.6.1.1
   2-Oxoglutarate + erythro-4-hydroxy-L-glutamate(1-) → L-glutamate(1-) + 4-hydroxy-2-oxoglutarate(2-)  (mitochondrion)
   Genes: GOT2
   Evidence: PMID 15849464

36. L-1-Pyrroline-3-hydroxy-5-carboxylate:NADP+ oxidoreductase Arginine and proline metabolism EC:1.5.1.12 (r0686)
   2 Water + Nicotinamide adenine dinucleotide phosphate + L-1-Pyrroline-3-hydroxy-5-carboxylate ⇌ proton + Nicotinamide adenine dinucleotide phosphate - reduced + erythro-4-hydroxy-L-glutamate(1-)  (mitochondrion)
   Genes: ALDH4A1
   Evidence: PMID 1286669, 2211729

37. L-1-Pyrroline-3-hydroxy-5-carboxylate spontaneous conversion to L-4-Hydroxyglutamate semialdehyde, mitochondrial (PHCHGSm)
   proton + Water + L-1-Pyrroline-3-hydroxy-5-carboxylate ⇌ L-4-hydroxyglutamic semialdehyde  (mitochondrion)
   Evidence: PMID 12660328, 15849464
   Note: taken from KEGG map. No enzyme assigned, so assumed this is a non-enzymatic reaction. NCD

38. L-4-hydroxyglutamate semialdehyde dehydrogenase, mitochondrial (4HGLSDm), EC 1.5.1.12
   Water + Nicotinamide adenine dinucleotide + L-4-hydroxyglutamic semialdehyde → 2 proton + Nicotinamide adenine dinucleotide - reduced + erythro-4-hydroxy-L-glutamate(1-)  (mitochondrion)
   Genes: (ALDH4A1) or (ALDH4A1)
   Evidence: PMID 15849464

39. trans-4-Hydroxy-L-proline:NADP+ 5-oxidoreductase Arginine and proline metabolism EC:1.5.1.2 (r0618)
   Nicotinamide adenine dinucleotide phosphate + trans-4-hydroxy-L-proline → 2 proton + Nicotinamide adenine dinucleotide phosphate - reduced + L-1-Pyrroline-3-hydroxy-5-carboxylate  (mitochondrion)
   Genes: PYCR2 or PYCR1
   Evidence: PMID 12514185, 3768405, 6250440, 675382

40. Proline dehydrogenase (PROD2), EC 1.5.99.8
   Flavin adenine dinucleotide oxidized + L-proline → proton + Flavin adenine dinucleotide reduced + 1-Pyrroline-5-carboxylate  (cytosol)
   Genes: PRODH2
   Evidence: PMID 10192398

41. pyrroline-5-carboxylate reductase (P5CR), EC 1.5.1.2
   2 proton + Nicotinamide adenine dinucleotide phosphate - reduced + 1-Pyrroline-5-carboxylate → Nicotinamide adenine dinucleotide phosphate + L-proline  (cytosol)
   Genes: (PYCR2) or (PYCR3) or (PYCR1)
   Evidence: PMID 11458019

Genes: ALDH4A1, AMD1, AGMAT, MAOA, MAOB, AZIN2, DAO, GOT1, GOT2, MTAP, ALDH1A2, ALDH7A1, ALDH1A1, ALDH3A2, ALDH9A1, ALDH2, ALDH1B1, NOS3, NOS2P2, NOS1, NOS2, NOS2P1, PYCR1, PRODH, P4HA1, P4HB, P4HA2, PRODH2, SAT1, SAT2, AOC1, AOC2, AOC3, PYCR2, PYCR3